Organism: Brucella melitensis biotype 2 (strain ATCC 23457)

Member: Phosphatidylglycerol--prolipoprotein diacylglyceryl transferase, gene lgt (BMEA_A1582), UniProt C0REG3, EC 2.5.1.145
  L-cysteinyl-[prolipoprotein] + a 1,2-diacyl-sn-glycero-3-phospho-(1'-sn-glycerol) = an S-1,2-diacyl-sn-glyceryl-L-cysteinyl-[prolipoprotein] + sn-glycerol 1-phosphate + H(+) [RHEA:56712]
  Location: Cell inner membrane; Multi-pass membrane protein
  Evidence for the pathway: by sequence model

Pathway: lipoprotein biosynthesis (diacylglyceryl transfer) (protein modification) in Brucella melitensis biotype 2 (strain ATCC 23457).
